dync1li2 (ZFIN:ZDB-GENE-050417-156)
Organism: Danio rerio
Type: Gene Ontology causal activity model

Annotated activities:
- dync1li2 acts causally upstream of or within regulation of mitotic spindle organization [PMID 28003657]
- dync1li2 acts causally upstream of or within regulation of metaphase plate congression [PMID 28003657]
- dync1li2 acts causally upstream of or within regulation of mitotic cell cycle, embryonic [PMID 28003657]